Reaction: Geranylgeranyl diphosphate <-> ent-Copalyl diphosphate (SABIO-RK)
Pathways: Biosynthesis of secondary metabolites; Diterpenoid biosynthesis; Metabolic pathways
KEGG Reaction: R02068